Glutathione biosynthesis in Salmonella paratyphi A (strain AKU_12601)

Class: Sulfur metabolism

Sub-pathway: glutathione from L-cysteine and L-glutamate
Step 1 of 2: Glutamate--cysteine ligase, gene gshA (SSPA2495), UniProt B5BEN1, EC 6.3.2.2
  L-cysteine + L-glutamate + ATP = gamma-L-glutamyl-L-cysteine + ADP + phosphate + H(+) [RHEA:13285]
  Evidence for the pathway: by sequence model
